Heme A biosynthesis in Brucella canis (strain ATCC 23365 / NCTC 10854 / RM-666)

Class: Porphyrin-containing compound metabolism

Sub-pathway: heme A from heme O
Step 1 of 1: Heme A synthase, gene ctaA (BCAN_A0800), UniProt A9MAG4, EC 1.17.99.9
  Fe(II)-heme o + 2 A + H2O => Fe(II)-heme a + 2 AH2 [RHEA:63388]
  Cofactors: heme b
  Location: Cell membrane; Multi-pass membrane protein
  Function: Catalyzes the conversion of heme O to heme A by two successive hydroxylations of the methyl group at C8. The first hydroxylation forms heme I, the second hydroxylation results in an unstable dihydroxymethyl group, which spontaneously dehydrates, resulting in the formyl group of heme A.
  Evidence for the pathway: by sequence model
